Relations of Homo sapiens FUT3 in HumanCyc, through Pathway Commons
These relations were computed from reaction records, so a cited paper may support only one of the underlying steps.

FUT3 catalyses a step that follows the step catalysed by FPGT [PMID 1977660, 8240337, 24068663, 35508452].